Terpenoid backbone biosynthesis in Corynebacterium tuberculostearicum
Subsystem of Corynebacterium tuberculostearicum strain DSM 44922 (BioModels MODEL2407310001), a genome-scale metabolic model of Corynebacterium tuberculostearicum. It holds 12 reactions and 8 genes.
The model assigns no subsystems; reactions are grouped by the KEGG pathway of their KEGG reaction, so a group may be only a fragment of its pathway.

- Glyceraldehyde 3-phosphate + H+ + Pyruvate → CO2 + 1-deoxy-D-xylulose 5-phosphate in the cytosol. 1-deoxy-D-xylulose 5-phosphate synthase (EC 2.2.1.7), encoded by WP_179386593.1.
- 1-deoxy-D-xylulose 5-phosphate + H+ + NADPH → 2-C-methyl-D-erythritol 4-phosphate + NADP+ in the cytosol. 1-deoxy-D-xylulose reductoisomerase (EC 1.1.1.267), encoded by WP_150850637.1.
- 2-C-methyl-D-erythritol 4-phosphate + CTP + H+ → 4-(cytidine 5'-diphospho)-2-C-methyl-D-erythritol + Diphosphate in the cytosol. 2-C-methyl-D-erythritol 4-phosphate cytidylyltransferase (EC 2.7.7.60), encoded by WP_179386972.1.
- 4-(cytidine 5'-diphospho)-2-C-methyl-D-erythritol + ATP → 2-phospho-4-(cytidine 5'-diphospho)-2-C-methyl-D-erythritol + ADP + H+ in the cytosol. 4-(cytidine 5'-diphospho)-2-C-methyl-D-erythritol kinase (EC 2.7.1.148), encoded by WP_179386243.1.
- 2-phospho-4-(cytidine 5'-diphospho)-2-C-methyl-D-erythritol → 2-C-methyl-D-erythritol 2,4-cyclodiphosphate + CMP in the cytosol. 2-C-methyl-D-erythritol 2,4-cyclodiphosphate synthase (EC 4.6.1.12), encoded by WP_005329967.1.
- Isopentenyl diphosphate ⇌ Dimethylallyl diphosphate in the cytosol. Isopentenyl-diphosphate D-isomerase (EC 5.3.3.2), encoded by WP_023020986.1.
- Dimethylallyl diphosphate + Isopentenyl diphosphate → Geranyl diphosphate + Diphosphate in the cytosol. Dimethylallyltranstransferase (EC 2.5.1.1), encoded by WP_179387578.1.
- Geranyl diphosphate + Isopentenyl diphosphate → Farnesyl diphosphate + Diphosphate in the cytosol. Geranyltranstransferase (EC 2.5.1.10), encoded by coaA.
- Farnesyl diphosphate + 7 Isopentenyl diphosphate → All trans Decaprenyl diphosphate + 7 Diphosphate in the cytosol. Decaprenyl synthase (EC 2.5.1.91), no gene assigned.
- Farnesyl diphosphate + Isopentenyl diphosphate → Geranylgeranyl diphosphate + Diphosphate in the cytosol. Farnesyltranstransferase (EC 2.5.1.29), encoded by WP_179387578.1.
- Farnesyl diphosphate + 5 Isopentenyl diphosphate → All-trans-Octaprenyl diphosphate + 5 Diphosphate in the cytosol. Octaprenyl pyrophosphate synthase (EC 2.5.1.90), no gene assigned.
- Acetoacetyl-CoA + CoA → 2 Acetyl-CoA in the cytosol. 3-ketoacyl-CoA thiolase (EC 2.3.1.9), no gene assigned.

Genes: WP_179386243.1, WP_179387578.1, WP_150850637.1, WP_179386593.1, coaA, WP_023020986.1, WP_005329967.1, WP_179386972.1